CBX5
Type: protein
Organism: Homo sapiens
Identifier: P45973
Protein name: Chromobox protein homolog 5

Curated causal relations that act on it:
- CSNK2A1 (Casein kinase II subunit alpha) up-regulates CBX5 by phosphorylation at Ser14 (RTADSSSsEDEEEYV), Ser13 (KRTADSSsSEDEEEY), Ser11 (KTKRTADsSSSEDEE), Ser12 (TKRTADSsSSEDEEE).
  Evidence (PMID 21245376; Homo sapiens): Hp1_ was multiply phosphorylated at n-terminal serine residues (s11-14) in human and mouse cells and that this phosphorylation enhanced hp1_'s affinity for h3k9me. Unphosphorylatable mutant hp1_ exhibited severe heterochromatin localization defects in vivo, and its prolonged expression led to increased chromosomal instability.
- ASXL3 (Putative Polycomb group protein ASXL3) down-regulates the activity of CBX5 by binding.
  Evidence (PMID 25450400; Homo sapiens, HEP-3B cell): Here, we showed that ASXL3 interacts with HP1α and LSD1, leading to transcriptional repression.
- FBXW10 (F-box/WD repeat-containing protein 10) destabilizes CBX5 by binding.
  Evidence (PMID 23431138; Homo sapiens, HEK-293 cell): As expected, the SKP1 and CUL1 proteins, subunits of all F-box-containing E3 ligases, were also present in the immune complexes containing FBXO10 and BCL2. To test for FBXO10-induced ubiquitination of BCL2, 293T cells were transduced with retroviral vectors expressing Flag-tagged FBXO10, MYC-tagged BCL2, and HA-tagged ubiquitin, and cells were treated with the proteasome inhibitor PS-341 to enhance the detection of ubiquitinated proteins.Together, these data suggest that FBXO10 is a component of a ubiquitin ligase that can target BCL2 protein for degradation.
- POGZ (Pogo transposable element with ZNF domain) down-regulates the activity of CBX5 by binding.
  Evidence (PMID 20562864; Homo sapiens, neuroblastoma cell line): POGZ was found to bind to HP1alpha through a zinc-finger-like motif. Binding by POGZ, mediated through its zinc-finger-like motif, competed with PxVxL proteins and destabilized the HP1alpha-chromatin interaction.
- Cullin 1-RBX1-Skp1 (complex: RBX1, SKP1, CUL1) destabilizes CBX5 by polyubiquitination.
  Evidence (PMID 23431138; Homo sapiens, HEK-293 cell): As expected, the SKP1 and CUL1 proteins, subunits of all F-box-containing E3 ligases, were also present in the immune complexes containing FBXO10 and BCL2. To test for FBXO10-induced ubiquitination of BCL2, 293T cells were transduced with retroviral vectors expressing Flag-tagged FBXO10, MYC-tagged BCL2, and HA-tagged ubiquitin, and cells were treated with the proteasome inhibitor PS-341 to enhance the detection of ubiquitinated proteins.Together, these data suggest that FBXO10 is a component of a ubiquitin ligase that can target BCL2 protein for degradation.
- RNF123 (E3 ubiquitin-protein ligase RNF123) destabilizes CBX5 by polyubiquitination.
  Evidence (PMID 23077635; Homo sapiens): In the present study, we report that HP1α and β undergo proteasomal degradation in lamin A/C knock-down cells and show by ectopic expression, RNAi and binding studies that the RING finger ubiquitin ligase RNF123 is directly involved in HP1 degradation.
- E2F5 (Transcription factor E2F5) represses the expression of CBX5 by transcriptional regulation.
  Evidence (PMID 21374739; Homo sapiens, MDA-MB-231 cell): We identified for E2F5 a repressor function for HP1a expression.